MNXR147196: L-amino-acid:oxygen oxidoreductase (deaminating)

Reaction: an L-alpha-amino acid (MNXM381) + O2 (MNXM735438) + H2O (WATER) = NH4(+) (MNXM729302) + a 2-oxo acid + H2O2 (MNXM732620)
Not balanced or not checked.
EC numbers: 1.4.3.2 (L-amino-acid oxidase)

The same reaction in each source database:
- KEGG R01259 (L-amino-acid:oxygen oxidoreductase (deaminating)): L-Amino acid + H2O + Oxygen <=> 2-Oxo acid + Ammonia + Hydrogen peroxide
